Estradiol (part 12 of 14)
Rattus norvegicus, Comparative Toxicogenomics Database, MeSH D004958

- [bisphenol A co-treated with Estradiol] results in increased expression of STAG3 mRNA (PMID 26496021)
- Fulvestrant inhibits the reaction [Estradiol affects the expression of STAR mRNA] (PMID 36931579)
- Fulvestrant inhibits the reaction [Estradiol results in decreased expression of STAR mRNA] (PMID 23209616)
- Propylthiouracil inhibits the reaction [Estradiol results in increased expression of STAR mRNA] (PMID 35871495)
- [bisphenol A co-treated with Estradiol] results in decreased expression of STARD5 mRNA (PMID 26496021)
- [estradiol 3-benzoate co-treated with [Testosterone co-treated with Estradiol]] results in increased expression of STAT1 mRNA (PMID 32741896)
- [bisphenol A co-treated with Estradiol] results in decreased expression of STAU1 mRNA (PMID 26496021)
- [estradiol 3-benzoate co-treated with [Testosterone co-treated with Estradiol]] results in increased expression of STEAP4 mRNA (PMID 32741896)
- [estradiol 3-benzoate co-treated with [Testosterone co-treated with Estradiol]] results in increased expression of STFA2 mRNA (PMID 32741896)
- [estradiol 3-benzoate co-treated with [Testosterone co-treated with Estradiol]] results in increased expression of STFA2L2 mRNA (PMID 32741896)
- [bisphenol A co-treated with Estradiol] results in increased expression of STIL mRNA (PMID 26496021)
- [estradiol 3-benzoate co-treated with [Testosterone co-treated with Estradiol]] results in increased expression of STK10 mRNA (PMID 32741896)
- [bisphenol A co-treated with Estradiol] results in increased expression of STOML3 mRNA (PMID 26496021)
- [estradiol 3-benzoate co-treated with [Testosterone co-treated with Estradiol]] results in decreased expression of STON1 mRNA (PMID 32741896)
- [bisphenol A co-treated with Estradiol] results in increased expression of STPG2 mRNA (PMID 26496021)
- [bisphenol A co-treated with Estradiol] results in decreased expression of STRA6 mRNA (PMID 26496021)
- [estradiol 3-benzoate co-treated with [Testosterone co-treated with Estradiol]] results in increased expression of STRIP2 mRNA (PMID 32741896)
- [bisphenol A co-treated with Estradiol] results in decreased expression of STT3A mRNA (PMID 26496021)
- [estradiol 3-benzoate co-treated with [Testosterone co-treated with Estradiol]] results in increased expression of STX11 mRNA (PMID 32741896)
- [Testosterone co-treated with Estradiol] results in increased expression of STX19 mRNA (PMID 32741896)
- [bisphenol A co-treated with Estradiol] results in increased expression of STX3 mRNA (PMID 26496021)
- [bisphenol A co-treated with Estradiol] results in increased expression of STYK1 mRNA (PMID 26496021)
- [estradiol 3-benzoate co-treated with [Testosterone co-treated with Estradiol]] results in increased expression of STYK1 mRNA (PMID 32741896)
- [bisphenol A co-treated with Estradiol] results in decreased expression of SUCLG2 mRNA (PMID 26496021)
- [estradiol 3-benzoate co-treated with [Testosterone co-treated with Estradiol]] results in increased expression of SULF2 mRNA (PMID 32741896)
- SULT1A1 protein results in increased sulfation of Estradiol (PMID 11181495)
- Fulvestrant inhibits the reaction [Estradiol results in decreased expression of SULT1E1 mRNA] (PMID 23209616)
- SULT1E1 protein results in increased metabolism of Estradiol (PMID 11301044)
- [bisphenol A co-treated with Estradiol] results in decreased expression of SUPT5H mRNA (PMID 26496021)
- [bisphenol A co-treated with Estradiol] results in increased expression of SUSD1 mRNA (PMID 26496021)
- [Testosterone co-treated with Estradiol] results in increased expression of SUSD1 mRNA (PMID 32741896)
- [bisphenol A co-treated with Estradiol] results in decreased expression of SVIL mRNA (PMID 26496021)
- [bisphenol A co-treated with Estradiol] results in increased expression of SVS3A mRNA (PMID 26496021)
- Fulvestrant affects the reaction [Estradiol affects the expression of SYCP3 protein] (PMID 36931579)
- [Testosterone co-treated with Estradiol] results in increased expression of SYN1 mRNA (PMID 32741896)
- Estradiol inhibits the reaction [Paraquat results in decreased expression of SYP protein] (PMID 31715309)
- [bisphenol A co-treated with Estradiol] results in increased expression of SYT10 mRNA (PMID 26496021)
- [bisphenol A co-treated with Estradiol] results in increased expression of SYT16 mRNA (PMID 26496021)
- [bisphenol A co-treated with Estradiol] results in increased expression of SYT7 mRNA (PMID 26496021)
- [estradiol 3-benzoate co-treated with [Testosterone co-treated with Estradiol]] results in decreased expression of SYT7 mRNA (PMID 32741896)
- [estradiol 3-benzoate co-treated with [Testosterone co-treated with Estradiol]] results in increased expression of SYT8 mRNA (PMID 32741896)
- [bisphenol A co-treated with Estradiol] results in increased expression of TAAR1 mRNA (PMID 26496021)
- [Testosterone co-treated with Estradiol] results in increased expression of TAAR1 mRNA (PMID 32741896)
- [bisphenol A co-treated with Estradiol] results in increased expression of TAAR2 mRNA (PMID 26496021)
- [bisphenol A co-treated with Estradiol] results in increased expression of TAAR3 mRNA (PMID 26496021)
- [estradiol 3-benzoate co-treated with [Testosterone co-treated with Estradiol]] results in increased expression of TAC4 mRNA (PMID 32741896)
- [estradiol 3-benzoate co-treated with [Testosterone co-treated with Estradiol]] results in increased expression of TACC3 mRNA (PMID 32741896)
- [bisphenol A co-treated with Estradiol] results in increased expression of TACR1 mRNA (PMID 26496021)
- [estradiol 3-benzoate co-treated with [Testosterone co-treated with Estradiol]] results in increased expression of TACR1 mRNA (PMID 32741896)
- [bisphenol A co-treated with Estradiol] results in decreased expression of TADA1 mRNA (PMID 26496021)
- [bisphenol A co-treated with Estradiol] results in decreased expression of TAGLN mRNA (PMID 26496021)
- [bisphenol A co-treated with Estradiol] results in decreased expression of TANC2 mRNA (PMID 26496021)
- [estradiol 3-benzoate co-treated with [Testosterone co-treated with Estradiol]] results in increased expression of TAP1 mRNA (PMID 32741896)
- [bisphenol A co-treated with Estradiol] results in decreased expression of TARS1 mRNA (PMID 26496021)
- [bisphenol A co-treated with Estradiol] results in increased expression of TAS2R119 mRNA (PMID 26496021)
- [estradiol 3-benzoate co-treated with [Testosterone co-treated with Estradiol]] results in decreased expression of TBC1D8B mRNA (PMID 32741896)
- [bisphenol A co-treated with Estradiol] results in decreased expression of TBRG4 mRNA (PMID 26496021)
- [estradiol 3-benzoate co-treated with [Testosterone co-treated with Estradiol]] results in increased expression of TBXAS1 mRNA (PMID 32741896)
- [bisphenol A co-treated with Estradiol] results in increased expression of TC2N mRNA (PMID 26496021)
- [bisphenol A co-treated with Estradiol] results in decreased expression of TCEAL1 mRNA (PMID 26496021)
- [bisphenol A co-treated with Estradiol] results in decreased expression of TCF7L2 mRNA (PMID 26496021)
- [bisphenol A co-treated with Estradiol] results in decreased expression of TCP11X2 mRNA (PMID 26496021)
- [bisphenol A co-treated with Estradiol] results in increased expression of TEDDM3 mRNA (PMID 26496021)
- [bisphenol A co-treated with Estradiol] results in decreased expression of TEF mRNA (PMID 26496021)
- 2-(4-morpholinyl)-8-phenyl-4H-1-benzopyran-4-one inhibits the reaction [Estradiol results in increased activity of TERT protein] (PMID 15590986)
- Estradiol results in increased phosphorylation of and results in increased activity of TERT protein (PMID 15590986)
- [bisphenol A co-treated with Estradiol] results in decreased expression of TEX2 mRNA (PMID 26496021)
- [estradiol 3-benzoate co-treated with [Testosterone co-treated with Estradiol]] results in increased expression of TF mRNA (PMID 32741896)
- [Estradiol co-treated with Norepinephrine] results in decreased expression of TFAM mRNA (PMID 16954335)
- [bisphenol A co-treated with Estradiol] results in increased expression of TFCP2L1 mRNA (PMID 26496021)
- Bromocriptine inhibits the reaction [Estradiol results in increased expression of TGFA mRNA] (PMID 1534540)
- Estradiol inhibits the reaction [Carbon Tetrachloride results in increased expression of TGFB1 protein] (PMID 12378635)
- Estradiol inhibits the reaction [Hydrogen Peroxide results in increased expression of TGFB1 mRNA] (PMID 16284289)
- Estradiol inhibits the reaction [Hydrogen Peroxide results in increased expression of TGFB1 protein] (PMID 16284289)
- Estradiol inhibits the reaction [nitrofen results in increased expression of TGFB1 mRNA] (PMID 21129541)
- Estradiol inhibits the reaction [nitrofen results in increased expression of TGFB1 protein] (PMID 21129541)
- [estradiol 3-benzoate co-treated with [Testosterone co-treated with Estradiol]] results in increased expression of TGFB2 mRNA (PMID 32741896)
- [estradiol 3-benzoate co-treated with [Testosterone co-treated with Estradiol]] results in increased expression of TGFBI mRNA (PMID 32741896)
- Estradiol inhibits the reaction [nitrofen results in increased expression of TGFBR1 mRNA] (PMID 21129541)
- [bisphenol A co-treated with Estradiol] results in decreased expression of TGM2 mRNA (PMID 26496021)
- [estradiol 3-benzoate co-treated with [Testosterone co-treated with Estradiol]] results in increased expression of THBS2 mRNA (PMID 32741896)
- [estradiol 3-benzoate co-treated with [Testosterone co-treated with Estradiol]] results in decreased expression of THEM5 mRNA (PMID 32741896)
- [bisphenol A co-treated with Estradiol co-treated with Thyroxine] results in increased expression of THRA mRNA (PMID 27993100)
- [bisphenol A co-treated with Estradiol co-treated with Triiodothyronine] results in increased expression of THRA mRNA (PMID 27993100)
- [bisphenol A co-treated with Estradiol] results in increased expression of THRA mRNA (PMID 27993100)
- Estradiol promotes the reaction [bisphenol AF results in decreased expression of THRA mRNA] (PMID 30099086)
- Estradiol promotes the reaction [bisphenol A results in decreased expression of THRA mRNA] (PMID 30099086)
- [bisphenol A co-treated with Estradiol co-treated with Thyroxine] results in increased expression of THRB mRNA (PMID 27993100)
- [bisphenol A co-treated with Estradiol co-treated with Triiodothyronine] results in increased expression of THRB mRNA (PMID 27993100)
- [bisphenol A co-treated with Estradiol] results in increased expression of THRB mRNA (PMID 27993100)
- [bisphenol A co-treated with Estradiol] results in decreased expression of THRSP mRNA (PMID 26496021)
- [bisphenol A co-treated with Estradiol] results in decreased expression of THTPA mRNA (PMID 26496021)
- [bisphenol A co-treated with Estradiol] results in decreased expression of TIAM1 mRNA (PMID 26496021)
- [estradiol 3-benzoate co-treated with [Testosterone co-treated with Estradiol]] results in increased expression of TICAM2 mRNA (PMID 32741896)
- [estradiol 3-benzoate co-treated with [Testosterone co-treated with Estradiol]] results in increased expression of TICRR mRNA (PMID 32741896)
- [estradiol 3-benzoate co-treated with [Testosterone co-treated with Estradiol]] results in increased expression of TIFAB mRNA (PMID 32741896)
- [estradiol 3-benzoate co-treated with [Testosterone co-treated with Estradiol]] results in increased expression of TIMD4 mRNA (PMID 32741896)
- [estradiol 3-benzoate co-treated with [Testosterone co-treated with Estradiol]] results in increased expression of TIMP1 mRNA (PMID 32741896)
- [bisphenol A co-treated with Estradiol] results in increased expression of TIRAP mRNA (PMID 26496021)
- [Estradiol co-treated with bisphenol A] results in decreased expression of TJP1 mRNA (PMID 27174447)
- [bisphenol A co-treated with Estradiol] results in increased expression of TJP2 mRNA (PMID 26496021)
- [bisphenol A co-treated with Estradiol] results in decreased expression of TKT mRNA (PMID 26496021)
- [estradiol 3-benzoate co-treated with [Testosterone co-treated with Estradiol]] results in decreased expression of TLE6 mRNA (PMID 32741896)
- [bisphenol A co-treated with Estradiol] results in increased expression of TLL1 mRNA (PMID 26496021)
- [estradiol 3-benzoate co-treated with [Testosterone co-treated with Estradiol]] results in decreased expression of TLN2 mRNA (PMID 32741896)
- [estradiol 3-benzoate co-treated with [Testosterone co-treated with Estradiol]] results in increased expression of TLR1 mRNA (PMID 32741896)
- [estradiol 3-benzoate co-treated with [Testosterone co-treated with Estradiol]] results in increased expression of TLR10 mRNA (PMID 32741896)
- [estradiol 3-benzoate co-treated with [Testosterone co-treated with Estradiol]] results in increased expression of TLR12 mRNA (PMID 32741896)
- [estradiol 3-benzoate co-treated with [Testosterone co-treated with Estradiol]] results in increased expression of TLR13 mRNA (PMID 32741896)
- [bisphenol A co-treated with Estradiol] results in increased expression of TLR4 mRNA (PMID 26496021)
- [Testosterone co-treated with Estradiol] results in increased expression of TLR6 mRNA (PMID 32741896)
- [estradiol 3-benzoate co-treated with [Testosterone co-treated with Estradiol]] results in increased expression of TLR7 mRNA (PMID 32741896)
- bisphenol A inhibits the reaction [[Estradiol co-treated with Progesterone] results in increased expression of TLX1 mRNA] (PMID 18653720)
- [estradiol 3-benzoate co-treated with [Testosterone co-treated with Estradiol]] results in decreased expression of TMC3 mRNA (PMID 32741896)
- [bisphenol A co-treated with Estradiol] results in increased expression of TMCO4 mRNA (PMID 26496021)
- [bisphenol A co-treated with Estradiol] results in decreased expression of TMED3 mRNA (PMID 26496021)
- [bisphenol A co-treated with Estradiol] results in decreased expression of TMEM106C mRNA (PMID 26496021)
- [estradiol 3-benzoate co-treated with [Testosterone co-treated with Estradiol]] results in increased expression of TMEM156 mRNA (PMID 32741896)
- [estradiol 3-benzoate co-treated with [Testosterone co-treated with Estradiol]] results in increased expression of TMEM173 mRNA (PMID 32741896)
- [estradiol 3-benzoate co-treated with [Testosterone co-treated with Estradiol]] results in increased expression of TMEM176A mRNA (PMID 32741896)
- [estradiol 3-benzoate co-treated with [Testosterone co-treated with Estradiol]] results in increased expression of TMEM176B mRNA (PMID 32741896)
- [estradiol 3-benzoate co-treated with [Testosterone co-treated with Estradiol]] results in increased expression of TMEM196 mRNA (PMID 32741896)
- [bisphenol A co-treated with Estradiol] results in decreased expression of TMEM199 mRNA (PMID 26496021)
- [bisphenol A co-treated with Estradiol] results in decreased expression of TMEM218 mRNA (PMID 26496021)
- [estradiol 3-benzoate co-treated with [Testosterone co-treated with Estradiol]] results in increased expression of TMEM235 mRNA (PMID 32741896)
- [bisphenol A co-treated with Estradiol] results in increased expression of TMEM278 mRNA (PMID 26496021)
- [bisphenol A co-treated with Estradiol] results in increased expression of TMEM30B mRNA (PMID 26496021)
- [estradiol 3-benzoate co-treated with [Testosterone co-treated with Estradiol]] results in increased expression of TMEM40 mRNA (PMID 32741896)
- [Testosterone co-treated with Estradiol] results in increased expression of TMEM45B mRNA (PMID 32741896)
- [bisphenol A co-treated with Estradiol] results in increased expression of TMEM63C mRNA (PMID 26496021)
- [estradiol 3-benzoate co-treated with [Testosterone co-treated with Estradiol]] results in increased expression of TMEM63C mRNA (PMID 32741896)
- [Estradiol co-treated with Plant Preparations] results in increased expression of TMEM63C mRNA (PMID 26945725)
- [bisphenol A co-treated with Estradiol] results in decreased expression of TMPRSS11B mRNA (PMID 26496021)
- [Estradiol co-treated with Plant Preparations] results in increased expression of TMPRSS11G mRNA (PMID 26945725)
- [bisphenol A co-treated with Estradiol] results in increased expression of TMPRSS2 mRNA (PMID 26496021)
- [bisphenol A co-treated with Estradiol] results in increased expression of TMSB4X mRNA (PMID 26496021)
- [bisphenol A co-treated with Estradiol] results in increased expression of TMTC1 mRNA (PMID 26496021)
- [bisphenol A co-treated with Estradiol] results in decreased expression of TMX2 mRNA (PMID 26496021)
- [estradiol 3-benzoate co-treated with [Testosterone co-treated with Estradiol]] results in increased expression of TNF mRNA (PMID 32741896)
- Estradiol inhibits the reaction [Excitatory Amino Acid Agonists results in increased expression of TNF mRNA] (PMID 29425760)
- Estradiol inhibits the reaction [Lipopolysaccharides results in increased secretion of TNF protein] (PMID 21127968)
- [estradiol 3-benzoate co-treated with [Testosterone co-treated with Estradiol]] results in increased expression of TNFAIP2 mRNA (PMID 32741896)
- [estradiol 3-benzoate co-treated with [Testosterone co-treated with Estradiol]] results in increased expression of TNFAIP8L3 mRNA (PMID 32741896)
- [bisphenol A co-treated with Estradiol] results in increased expression of TNFRSF13C mRNA (PMID 26496021)
- [estradiol 3-benzoate co-treated with [Testosterone co-treated with Estradiol]] results in increased expression of TNFRSF14 mRNA (PMID 32741896)
- [estradiol 3-benzoate co-treated with [Testosterone co-treated with Estradiol]] results in increased expression of TNFRSF18 mRNA (PMID 32741896)
- [Estradiol co-treated with Testosterone] results in increased expression of TNFRSF1A mRNA (PMID 11375906)
- [estradiol 3-benzoate co-treated with [Testosterone co-treated with Estradiol]] results in increased expression of TNFRSF1B mRNA (PMID 32741896)
- [bisphenol A co-treated with Estradiol] results in increased expression of TNFRSF9 mRNA (PMID 26496021)
- [estradiol 3-benzoate co-treated with [Testosterone co-treated with Estradiol]] results in increased expression of TNFSF13B mRNA (PMID 32741896)
- [estradiol 3-benzoate co-treated with [Testosterone co-treated with Estradiol]] results in increased expression of TNFSF9 mRNA (PMID 32741896)
- [estradiol 3-benzoate co-treated with [Testosterone co-treated with Estradiol]] results in increased expression of TNIP3 mRNA (PMID 32741896)
- [bisphenol A co-treated with Estradiol] results in decreased expression of TNNT2 mRNA (PMID 26496021)
- bisphenol A inhibits the reaction [Estradiol results in decreased expression of TNP2 mRNA] (PMID 27174447)
- [bisphenol A co-treated with Estradiol] results in decreased expression of TNPO2 mRNA (PMID 26496021)
- [bisphenol A co-treated with Estradiol] results in decreased expression of TOMM6 mRNA (PMID 26496021)
- [bisphenol A co-treated with Estradiol] results in increased expression of TONSL mRNA (PMID 26496021)
- [estradiol 3-benzoate co-treated with [Testosterone co-treated with Estradiol]] results in increased expression of TOP2A mRNA (PMID 32741896)
- Methylcholanthrene inhibits the reaction [Estradiol results in increased expression of TOP2A mRNA] (PMID 26372666)
- [Estradiol co-treated with Methylnitrosourea co-treated with Progesterone] results in decreased expression of TP53 mRNA (PMID 20732338)
- Estradiol inhibits the reaction [Cisplatin results in increased expression of TP53 protein] (PMID 36567042)
- Resveratrol inhibits the reaction [Estradiol results in decreased expression of TP53 protein] (PMID 24894866)
- [bisphenol A co-treated with Estradiol] results in decreased expression of TPBG mRNA (PMID 26496021)
- [bisphenol A co-treated with Estradiol] results in decreased expression of TPD52L1 mRNA (PMID 26496021)
- [Estradiol co-treated with Fluoxetine] results in increased expression of TPH2 mRNA (PMID 21382399)
- Estradiol inhibits the reaction [Estrogens deficiency results in increased expression of TPH2 mRNA] (PMID 30565903)
- Estradiol inhibits the reaction [Estrogens deficiency results in increased expression of TPH2 protein] (PMID 30565903)
- [bisphenol A co-treated with Estradiol] results in increased expression of TPRG1 mRNA (PMID 26496021)
- [estradiol 3-benzoate co-treated with [Testosterone co-treated with Estradiol]] results in increased expression of TPRG1 mRNA (PMID 32741896)
- [estradiol 3-benzoate co-treated with [Testosterone co-treated with Estradiol]] results in increased expression of TRAF3IP3 mRNA (PMID 32741896)
- 1,3-bis(4-hydroxyphenyl)-4-methyl-5-(4-(2-piperidinylethoxy)phenol)-1H-pyrazole inhibits the reaction [Estradiol inhibits the reaction [Corticosterone results in increased expression of TRAF6 protein]] (PMID 29625166)
- Estradiol inhibits the reaction [Corticosterone results in increased expression of and results in increased ubiquitination of TRAF6 protein] (PMID 29625166)
- Estradiol promotes the reaction [Testosterone inhibits the reaction [Corticosterone results in increased ubiquitination of TRAF6 protein]] (PMID 29625166)
- Flutamide inhibits the reaction [Estradiol inhibits the reaction [Corticosterone results in increased expression of TRAF6 protein]] (PMID 29625166)
- Testosterone promotes the reaction [Estradiol inhibits the reaction [Corticosterone results in increased expression of and results in increased ubiquitination of TRAF6 protein]] (PMID 29625166)
- [bisphenol A co-treated with Estradiol] results in increased expression of TRAPPC14 mRNA (PMID 26496021)
- [estradiol 3-benzoate co-treated with [Testosterone co-treated with Estradiol]] results in increased expression of TREM3 mRNA (PMID 32741896)
- [estradiol 3-benzoate co-treated with [Testosterone co-treated with Estradiol]] results in increased expression of TREML4 mRNA (PMID 32741896)
- Estradiol inhibits the reaction [TRH protein results in increased secretion of TSHB protein] (PMID 29305326)
- Estradiol promotes the reaction [TRH protein results in increased secretion of TSHB protein] (PMID 16570238)
- [estradiol 3-benzoate co-treated with [Testosterone co-treated with Estradiol]] results in increased expression of TRIM15 mRNA (PMID 32741896)
- [bisphenol A co-treated with Estradiol] results in increased expression of TRIM25 mRNA (PMID 26496021)
- [estradiol 3-benzoate co-treated with [Testosterone co-treated with Estradiol]] results in increased expression of TRIM30D mRNA (PMID 32741896)
- [bisphenol A co-treated with Estradiol] results in increased expression of TRIM6 mRNA (PMID 26496021)
- [estradiol 3-benzoate co-treated with [Testosterone co-treated with Estradiol]] results in increased expression of TRIM6 mRNA (PMID 32741896)
- [bisphenol A co-treated with Estradiol] results in decreased expression of TRIM63 mRNA (PMID 26496021)
- [estradiol 3-benzoate co-treated with [Testosterone co-treated with Estradiol]] results in decreased expression of TRIM63 mRNA (PMID 32741896)
- [estradiol 3-benzoate co-treated with [Testosterone co-treated with Estradiol]] results in increased expression of TROAP mRNA (PMID 32741896)
- [bisphenol A co-treated with Estradiol] results in increased expression of TRPC3 mRNA (PMID 26496021)
- [estradiol 3-benzoate co-treated with [Testosterone co-treated with Estradiol]] results in increased expression of TRPC3 mRNA (PMID 32741896)
- [Testosterone co-treated with Estradiol] results in increased expression of TRPC4 mRNA (PMID 32741896)
- Estradiol inhibits the reaction [Capsaicin results in increased activity of TRPV1 protein] (PMID 18617618)
- Tamoxifen inhibits the reaction [Estradiol inhibits the reaction [Capsaicin results in increased activity of TRPV1 protein]] (PMID 18617618)
- [Progesterone co-treated with Estradiol] results in increased expression of TRPV6 mRNA (PMID 21228508)
- [bisphenol A co-treated with Estradiol] results in decreased expression of TRUB1 mRNA (PMID 26496021)
- [Estradiol co-treated with bisphenol AF] results in increased expression of TSHB mRNA (PMID 30099086)
- [Estradiol co-treated with bisphenol A] results in increased expression of TSHB mRNA (PMID 30099086)
- [bisphenol A co-treated with Estradiol] results in decreased expression of TSN mRNA (PMID 26496021)
- [bisphenol A co-treated with Estradiol] results in increased expression of TSPAN3 mRNA (PMID 26496021)
- [estradiol 3-benzoate co-treated with [Testosterone co-treated with Estradiol]] results in increased expression of TSPAN32 mRNA (PMID 32741896)
- [bisphenol A co-treated with Estradiol] results in decreased expression of TSPYL1 mRNA (PMID 26496021)
- [bisphenol A co-treated with Estradiol] results in decreased expression of TSPYL2 mRNA (PMID 26496021)
- [bisphenol A co-treated with Estradiol] results in decreased expression of TTC27 mRNA (PMID 26496021)
- [estradiol 3-benzoate co-treated with [Testosterone co-treated with Estradiol]] results in decreased expression of TTLL6 mRNA (PMID 32741896)
- [bisphenol A co-treated with Estradiol] results in increased expression of TTPAL mRNA (PMID 26496021)
- [estradiol 3-benzoate co-treated with [Testosterone co-treated with Estradiol]] results in decreased expression of TUBA8 mRNA (PMID 32741896)
- [estradiol 3-benzoate co-treated with [Testosterone co-treated with Estradiol]] results in increased expression of TUBB2B mRNA (PMID 32741896)
- [bisphenol A co-treated with Estradiol] results in increased expression of TXNDC16 mRNA (PMID 26496021)
- [estradiol 3-benzoate co-treated with [Testosterone co-treated with Estradiol]] results in increased expression of TYROBP mRNA (PMID 32741896)
- [bisphenol A co-treated with Estradiol] results in decreased expression of UBA52 mRNA (PMID 26496021)
- [estradiol 3-benzoate co-treated with [Testosterone co-treated with Estradiol]] results in increased expression of UBA7 mRNA (PMID 32741896)
- [estradiol 3-benzoate co-treated with [Testosterone co-treated with Estradiol]] results in increased expression of UBASH3B mRNA (PMID 32741896)
- [estradiol 3-benzoate co-treated with [Testosterone co-treated with Estradiol]] results in increased expression of UBD mRNA (PMID 32741896)
- [estradiol 3-benzoate co-treated with [Testosterone co-treated with Estradiol]] results in increased expression of UBE2C mRNA (PMID 32741896)
- [estradiol 3-benzoate co-treated with [Testosterone co-treated with Estradiol]] results in increased expression of UBE2L6 mRNA (PMID 32741896)
- [alpha-Tocopherol co-treated with beta-Tocopherol co-treated with gamma-Tocopherol co-treated with delta-tocopherol] affects the reaction [Estradiol affects the expression of UGT1A1 mRNA] (PMID 22389237)
- [bisphenol A co-treated with Estradiol] results in increased expression of UGT1A1 mRNA (PMID 26496021)
- [Progesterone co-treated with Estradiol] affects the expression of UGT1A1 mRNA (PMID 24777823)
- shikonin inhibits the reaction [UGT1A1 protein results in increased glucuronidation of Estradiol] (PMID 31128210)
- UGT1A1 protein results in increased glucuronidation of Estradiol (PMID 31128210)
- [estradiol 3-benzoate co-treated with [Testosterone co-treated with Estradiol]] results in increased expression of UGT1A6 mRNA (PMID 32741896)
- UGT1A7 protein results in increased glucuronidation of Estradiol (PMID 15502008)
- [estradiol 3-benzoate co-treated with [Testosterone co-treated with Estradiol]] results in decreased expression of UGT2A1 mRNA (PMID 32741896)
- UGT2B1 protein results in increased glucuronidation of Estradiol (PMID 11836149)
- [bisphenol A co-treated with Estradiol] results in decreased expression of UGT2B10 mRNA (PMID 26496021)
- [estradiol 3-benzoate co-treated with [Testosterone co-treated with Estradiol]] results in decreased expression of UGT2B10 mRNA (PMID 32741896)
- [bisphenol A co-treated with Estradiol] results in decreased expression of UGT2B34L1 mRNA (PMID 26496021)
- [estradiol 3-benzoate co-treated with [Testosterone co-treated with Estradiol]] results in decreased expression of UGT2B34L1 mRNA (PMID 32741896)
- [bisphenol A co-treated with Estradiol] results in increased expression of UNC13C mRNA (PMID 26496021)
- [Testosterone co-treated with Estradiol] results in increased expression of UNC5A mRNA (PMID 32741896)
- [estradiol 3-benzoate co-treated with [Testosterone co-treated with Estradiol]] results in increased expression of UNC5CL mRNA (PMID 32741896)
- [bisphenol A co-treated with Estradiol] results in decreased expression of UPK1A mRNA (PMID 26496021)
- [estradiol 3-benzoate co-treated with [Testosterone co-treated with Estradiol]] results in decreased expression of UPK1A mRNA (PMID 32741896)
- [bisphenol A co-treated with Estradiol] results in decreased expression of UPRT mRNA (PMID 26496021)
- [bisphenol A co-treated with Estradiol] results in decreased expression of UROD mRNA (PMID 26496021)
- [estradiol 3-benzoate co-treated with [Testosterone co-treated with Estradiol]] results in increased expression of USP18 mRNA (PMID 32741896)
- [bisphenol A co-treated with Estradiol] results in decreased expression of VAMP8 mRNA (PMID 26496021)
- [bisphenol A co-treated with Estradiol] results in decreased expression of VAPB mRNA (PMID 26496021)
- [estradiol 3-benzoate co-treated with [Testosterone co-treated with Estradiol]] results in increased expression of VASH1 mRNA (PMID 32741896)
- [bisphenol A co-treated with Estradiol] results in decreased expression of VASN mRNA (PMID 26496021)
- [estradiol 3-benzoate co-treated with [Testosterone co-treated with Estradiol]] results in increased expression of VAV1 mRNA (PMID 32741896)
- [estradiol 3-benzoate co-treated with [Testosterone co-treated with Estradiol]] results in increased expression of VAV3 mRNA (PMID 32741896)
- [estradiol 3-benzoate co-treated with [Testosterone co-treated with Estradiol]] results in increased expression of VCAM1 mRNA (PMID 32741896)
- Estradiol inhibits the reaction [Estrogens deficiency results in increased expression of VCAM1 protein] (PMID 19553526)
- [estradiol 3-benzoate co-treated with [Testosterone co-treated with Estradiol]] results in increased expression of VCAN mRNA (PMID 32741896)
